A biochemical reaction

Equation:
Maleimide + H2O <=> Maleamate

Compounds:
* H2O (C00001, H2O)
* Maleamate (C01596, C4H5NO3)
* Maleimide (C07272, C4H3NO2)

Substrate-product pairs:
* Maleamate / Maleimide (RC01472)

Name of this reaction: cyclic-imide amidohydrolase (decyclicizing)
KEGG reaction R05781

Enzymes:
* maleimide hydrolase (EC 3.5.2.16)

Cross-references:
* RHEA: 24479
